Reaction: Gamma glutamyl gamma delta Aminovalerate acid + H2O = L-glutamate + 5-aminopentanoate
Not balanced or not checked.
Compounds:
- Gamma glutamyl gamma delta Aminovalerate acid (MNXM1093031; biggM:ggaptn)
- H2O (WATER; mnx:WATER), H2O, charge 0, SMILES [H]O[H]
- L-glutamate (MNXM741173; chebi:29985), C5H8NO4, charge -1, SMILES [NH3+][C@@H](CCC(=O)[O-])C(=O)[O-]
- 5-aminopentanoate (MNXM792; chebi:356010), C5H11NO2, charge 0, SMILES [NH3+]CCCCC(=O)[O-]

The same reaction in each source database:
- BiGG: L-Glutamate + 5-Aminopentanoate = H2O H2O + Gamma glutamyl gamma delta Aminovalerate acid

Names: Gamma glutamyl delta amino valeric acid hydrolase

Source identifiers: BiGG GG15DAPAH
MetaNetX MNXR157556
